Activation, Nicotinic acetylcholine receptor
Key event 559, AOP-Wiki

Level of organisation: Molecular
Cell type: neuron
Component: process acetylcholine receptor activity (GO:0015464), object Nicotinic acetylcholine receptor (FMA:61796), action increased
Downstream events: Increase, Mitochondrial dysfunction; Impairment, Learning and memory; Desensitization, Nicotinic acetylcholine receptor

Part of:
- Nicotinic acetylcholine receptor activation contributes to abnormal foraging and leads to colony death/failure 1 (AOP 77, as molecular initiating event)
- Nicotinic acetylcholine receptor activation contributes to abnormal role change within the worker bee caste leading to colony death failure 1 (AOP 78, as molecular initiating event)
- Nicotinic acetylcholine receptor activation contributes to impaired hive thermoregulation and leads to colony loss/failure (AOP 79, as molecular initiating event)
- Nicotinic acetylcholine receptor activation contributes to accumulation of damaged mitochondrial DNA and leads to colony loss/failure (AOP 80, as molecular initiating event)
- Nicotinic acetylcholine receptor activation contributes to abnormal foraging and leads to colony loss/failure (AOP 87, as molecular initiating event)
- Nicotinic acetylcholine receptor activation contributes to abnormal foraging and leads to colony loss/failure via abnormal role change within caste (AOP 88, as molecular initiating event)
- Nicotinic acetylcholine receptor activation followed by desensitization contributes to abnormal foraging and directly leads to colony loss/failure (AOP 89, as molecular initiating event)
- Nicotinic acetylcholine receptor activation contributes to abnormal roll change within the worker bee caste leading to colony loss/failure 2 (AOP 90, as molecular initiating event)
- Nicotinic acetylcholine receptor activation contributes to mitochondrial dysfunction and leads to colony loss/failure (AOP 178, as molecular initiating event)

How it works:
Text from LaLone et al. (2017) Weight of evidence evaluation of a network of adverse outcome pathways linking activaiton of the nicotinic acetylcholine receptor in honey bees to colony death. Science of the Total Environment 584-585, 751-775:
"Nicotinic acetylcholine receptors belong to the
cys-loop superfamily of ligand-gated ion channels, responsible for
rapid neurotransmission (Karlin, 2002). In insects nAChR have signaling
roles in nervous systems and neuromuscular junctions and other cells
(Jones and Sattelle, 2010; Lindstrom, 2003). Under normal conditions
the endogenous neurotransmitter, acetylcholine (ACh), attaches to the
ligand binding domains on the extracellular region of the pentameric
nAChR. This initiates a conformation change that promotes the influx
and efflux of calcium (Ca2+) and extracellular sodium and intracellular
potassiumions, respectively, to create the action potential necessary for
synaptic signaling (Jones and Sattelle, 2010). Activation of the nAChR,
by natural or synthetic agonists, and subsequent involvement in neurotransmission
is well established. Although the nAChR is conserved
across vertebrates and invertebrates, the diverse composition and assembly
of α-(containing two adjacent cysteine residues important in
ACh binding) and non α-(lacking the cysteine residues) subunits confer
diverse functional architecture and, therefore, toxicological responses
(Jones and Sattelle, 2010)."

How it is measured or detected:
Text fromTable 2 of LaLone et al. (2017) Weight of evidence evaluation of a network of adverse outcome pathways linking activaiton of the nicotinic acetylcholine receptor in honey bees to colony death. Science of the Total Environment 584-585, 751-775:
"• Radiolabeled nAChR agonists, (e.g., [3H] imidacloprid) or nAChR subunit specific antibodies to detect location and subunit
composition of nAChR
• Ligand competition studies evaluating [3H] agonist displacement to determine ligand affinities to the nAChR
• Whole-cell voltage clamp electrophysiological measurements with agonists to measure nAChR activation"

References:
LaLone, C.A., Villeneuve, D.L., Wu-Smart, J., Milsk, R.Y., Sappington, K., Garber, K.V., Housenger, J. and Ankley, G.T., 2017. Weight of evidence evaluation of a network of adverse outcome pathways linking activation of the nicotinic acetylcholine receptor in honey bees to colony death. STOTEN. 584-585, 751-775.
Karlin, A., 2002. Emerging structure of the nicotinic acetylcholine receptors. Nat. Rev.
Neurosci. 3 (2), 102–114.
Jones, A.K., Sattelle, D.B., 2010. Diversity of insect nicotinic acetylcholine receptor subunits.
Adv. Exp. Med. Biol. 683, 25–43.
Lindstrom, J.M., 2003. Nicotinic acetylcholine receptors of muscles and nerves. Ann. N. Y.
Acad. Sci. 998 (1), 41–52.
Tomizawa,M., Casida, J.E., 2003. Selective toxicity of neonictinoids attributable to specificity
of insect and mammalian nicotinic receptors. Annu. Rev. Entomol. 48, 339–364.
Dani, J.A., Bertrand, D.D., 2007. Nicotinic acetylcholine receptors and nicotinic cholinergic
mechanisms of the central nervous system.Annu. Rev. Pharmacol. Toxicol. 47, 699–729.
Matsuda, K., Kanaoka, S., Akamatsu,M., Sattelle, D.B., 2009. Diverse actions and target-site
selectivity of neonicotinoids: structural insights. Mol. Pharmacol. 76 (1), 1–10.
LaLone, C.A., Villeneuve, D.L., Lyons, D., Helgen, H.W., Robinson, S.L., Swintek, J.A., Saari,
T.W., Ankley, G.T., 2016. Sequence alignment to predict across species susceptibility
(SeqAPASS): a web-based tool for addressing the challenges of cross-species extrapolation
of chemical toxicity. Toxicol. Sci. 153 (2), 228–245.